ATP synthase gamma chain (atpG, b3733, UniProt P0ABA6); also called ATP synthase F1 sector gamma subunit, F-ATPase gamma subunit

Organism: Escherichia coli K-12 MG1655
Location: Cell inner membrane; Peripheral membrane protein
General function: Involved in hydrogen ion transporting ATP synthase activity, rotational mechanism
Specific function: Produces ATP from ADP in the presence of a proton gradient across the membrane. The gamma chain is believed to be important in regulating ATPase activity and the flow of protons through the CF(0) complex

Reactions
Adenosine diphosphate + Phosphate + 4 Hydrogen ion + ADP <=> Water + 3 Hydrogen ion + Adenosine triphosphate

Pathways
Oxidative phosphorylation (PW000919); purine nucleotides de novo biosynthesis (PW000910); purine nucleotides de novo biosynthesis 1435709748 (PW000960); purine nucleotides de novo biosynthesis 2 (PW002033)

Metabolites
Adenosine triphosphate; ADP; Hydrogen ion; Phosphate; Water

Gene Ontology
Component: macromolecular complex; protein complex; proton-transporting ATP synthase complex, catalytic core F(1); proton-transporting two-sector ATPase complex, catalytic domain
Function: cation transmembrane transporter activity; hydrogen ion transmembrane transporter activity; hydrogen ion transporting ATP synthase activity, rotational mechanism; inorganic cation transmembrane transporter activity; ion transmembrane transporter activity; monovalent inorganic cation transmembrane transporter activity; proton-transporting ATPase activity, rotational mechanism; substrate-specific transmembrane transporter activity; transmembrane transporter activity; transporter activity
Process: ATP biosynthetic process; ATP synthesis coupled proton transport; cellular nitrogen compound metabolic process; metabolic process; nitrogen compound metabolic process; nucleobase, nucleoside and nucleotide metabolic process; nucleobase, nucleoside, nucleotide and nucleic acid metabolic process; nucleoside phosphate metabolic process; nucleotide metabolic process; purine nucleoside triphosphate biosynthetic process; purine nucleotide biosynthetic process; purine nucleotide metabolic process; purine ribonucleoside triphosphate biosynthetic process

References
PMID 9278503, PMID 7686882, PMID 10570135, PMID 16738553, PMID 2138624, PMID 6301339, PMID 6277310, PMID 6272217, PMID 16079137, PMID 7508444, PMID 6395859